Pathway figure: Regulation pathway of CASC19 in the radioresistance of NPC
Paper: lncRNA CASC19 Contributes to Radioresistance of Nasopharyngeal Carcinoma by Promoting Autophagy via AMPK-mTOR Pathway. Hongxia Liu, et al. Int J Mol Sci. 2021 Feb;22(3):1407. PMC7866785, F7
Text mining of the figure suggests these Homo sapiens genes: CASC19, PARP1, MTOR

Caption: Regulation pathway of CASC19 in the radioresistance of NPC. Irradiation (IR) increased the expression of CASC19 in NPC cell lines. CASC19 contributes to autophagy via activating the AMPK/mTOR signaling pathway while inhibiting apoptosis by depressing PARP1 and cleaved-caspase3.
